Pathway figure: Proposed model for PbbHLH2 physical interaction, with or without PbMYB9 and PbMYB10, in the regulation of the anthocyanin biosynthetic pathway of pear
Paper: The MIR-Domain of PbbHLH2 Is Involved in Regulation of the Anthocyanin Biosynthetic Pathway in ”Red Zaosu” (Pyrus Bretschneideri Rehd.) Pear Fruit. Xieyu Li, et al. Int J Mol Sci. 2021 Mar;22(6):3026. PMC8002321, F7

Caption: Proposed model for PbbHLH2 physical interaction, with or without PbMYB9 and PbMYB10, in the regulation of the anthocyanin biosynthetic pathway of pear. PbbHLH2 with or without PbMYB10 binds the promoter of PbDFR and up-regulates the gene’s expression. PbbHLH2 interacts with PbMYB9 to bind the PbANS and PbUFGT promoters and activate the genes’ expression. The red boxes indicate up-regulation.
